Relations of Homo sapiens B4GALNT1 in Comparative Toxicogenomics Database, through Pathway Commons
Pathway Commons computed the links between genes from records about chemicals. Many just mean that two genes share a chemical or a treatment in the cited papers.

B4GALNT1 has its expression controlled by PPARA [PMID 19710929]; TGFB1 [PMID 30165855].
B4GALNT1 is affected by 17beta-estradiol [PMID 20106945, 30165855]; 4,4'-sulfonyldiphenol [PMID 31601247]; Arsenic Trioxide [PMID 22521957]; N(alpha)-methyl-L-tryptophan [PMID 31054353]; N-Nitrosopyrrolidine [PMID 32234424]; N-nitrosodiethylamine [PMID 21527772]; O-methyleugenol [PMID 32234424]; S-(1,2-dichlorovinyl)-L-cysteine [PMID 35811015]; aristolochic acid A [PMID 33212167]; benzo[a]pyrene [PMID 21632981, 27901495, 32234424]; cyclosporin A [PMID 20106945, 25562108]; dicrotophos [PMID 28302478]; lipopolysaccharide [PMID 35811015]; nickel sulfate [PMID 22714537]; pirinixic acid [PMID 19710929]; potassium chromate [PMID 22714537]; quercetin [PMID 21632981]; sodium arsenite [PMID 34032870]; sulforaphane [PMID 26833863, 31838189]; temozolomide [PMID 31758290]; troglitazone [PMID 25572481]; valproic acid [PMID 23527032, 25979313].